Equation: (+)-5-epi-aristolochene + reduced [NADPH--hemoprotein reductase] + O2 = 2beta-hydroxy-5-epi-aristolochene + oxidized [NADPH--hemoprotein reductase] + H2O + H(+)
Left side:
- (+)-5-epi-aristolochene: CHEBI:23925; formula C15H24, charge 0; SMILES C=C(C)[C@@H]1CC=C2CCC[C@@H](C)[C@@]2(C)C1
- reduced [NADPH--hemoprotein reductase]: GENERIC:11964; reactive part FMNH2 (CHEBI:57618)
- O2 [dioxygen]: CHEBI:15379; formula O2, charge 0; SMILES O=O
Right side:
- 2beta-hydroxy-5-epi-aristolochene [2β-hydroxy-5-epi-aristolochene]: CHEBI:142082; formula C15H24O, charge 0; SMILES C=C(C)[C@@H]1CC=C2C[C@H](O)C[C@@H](C)[C@@]2(C)C1
- oxidized [NADPH--hemoprotein reductase]: GENERIC:11965; reactive part FMN (CHEBI:58210)
- H2O [water]: CHEBI:15377; formula H2O, charge 0; SMILES O
- H(+) [hydron]: CHEBI:15378; formula H, charge 1; SMILES [H+]
Reaction SMILES (left to right): C=C(C)[C@@H]1CC=C2CCC[C@@H](C)[C@@]2(C)C1.CC1=C(C)C=C2C(=C1)NC1=C(NC(=O)NC1=O)N2C[C@H](O)[C@H](O)[C@H](O)COP(=O)([O-])[O-].O=O>>C=C(C)[C@@H]1C/C=C2/C[C@H](O)C[C@@H](C)[C@@]2(C)C1.CC1=C(C)C=C2C(=C1)/N=C1/C(=O)[N-]C(=O)N=C1N2C[C@H](O)[C@H](O)[C@H](O)COP(=O)([O-])[O-].[H]O[H].[H+]
Status: approved, chemically balanced.

Literature: PMID:17715131

Enzyme classification: EC 1.14.14.151, premnaspirodiene oxygenase
Cross-references: MetaCyc RXN-4802
Rhea entry RHEA:57672.
